Succinate induces aberrant mitochondrial fission in cardiomyocytes through GPR91 signaling
Succinate induces aberrant mitochondrial fission in cardiomyocytes through GPR91 signaling. Yi-Tong Lu, et al. Cell Death Dis. 2018 Jun;9(6):672. PMC5986788, F8

Under hypoxic and ischemic conditions, accumulated succinate was released to extracellular milieu. Extracellular succinate activated GPR91 receptor and its downstream PKCδ/ERK1/2 signaling cascades. Succinate increased the translocation of Drp1 to mitochondria via PKCδ activation, and induced MFF phosphorylation via ERK1/2 activation both in a GPR91-dependent manner, leading to mitochondrial fission

Candidate Mus musculus genes, from OCR of the figure and alias matching: Mff, pc, pk
